Reaction: H+ + NADPH + L-Aspartate 4-semialdehyde + 1,3-Diaminopropane <-> H2O + NADP+ + Carboxynorspermidine (SABIO-RK)

Vibrio alginolyticus: carboxynorspermidine synthase (EC 1.5.1.43), N646_1023 (P0DPE4). Source: Purification and some properties of carboxynorspermidine synthase participating in a novel biosynthetic pathway for norspermidine in Vibrio alginolyticus (PMID 1955861).
  - 1,3-Diaminopropane + H+ + NADPH + L-Aspartate 4-semialdehyde => H2O + Carboxynorspermidine + NADP+; rate law Michaelis-Menten; pH 7.5, 37 °C; concentration(L-Aspartate 4-semialdehyde) 0.015 M, concentration(1,3-Diaminopropane) 0.015 M, Km(NADPH) 0.00151 M, Vmax 0.0005167 mol s^-1 g^-1
  - NADPH + L-Aspartate 4-semialdehyde + H+ + 1,3-Diaminopropane => H2O + NADP+ + Carboxynorspermidine; rate law Michaelis-Menten; pH 7.5, 37 °C; concentration(L-Aspartate 4-semialdehyde) 0.00025 to 0.015 M, concentration(NADPH) 0.005 M, Km(L-Aspartate 4-semialdehyde) 0.00468 M, concentration(1,3-Diaminopropane) 0.015 M, Vmax 0.0005833 mol s^-1 g^-1